Network: HTLV-1 Tax to spindle assembly checkpoint signaling
KEGG network element N00222, Homo sapiens
Type: Pathogen

[Definition]
TAX -| MAD1L1

[Steps]
1. TAX (tax) inhibits MAD1L1.

[Perturbants]
  K21857 (TAX)  tax; HTLV protein Tax-1

[Genes]
  MAD1L1; MAD1 mitotic arrest deficient like 1 (GeneID 8379)

[Network maps]
  Cell cycle (cancer) (nt06230)
  Human T-cell leukemia virus 1 (HTLV-1) (nt06160)

[Pathways]
  Human T-cell leukemia virus 1 infection (hsa05166)

[Diseases]
  Adult T-cell leukemia (H00009)

[References]
  Grassmann R et al. Molecular mechanisms of cellular transformation by HTLV-1 Tax. Oncogene 24:5976-85 (2005) doi:10.1038/sj.onc.1208978
  Boxus M et al. The HTLV-1 Tax interactome. Retrovirology 5:76 (2008) doi:10.1186/1742-4690-5-76
